Regulated entity: IRF2BP2
Type: protein
Organism: Homo sapiens
Identifier: Q7Z5L9
Protein name: Interferon regulatory factor 2-binding protein 2

Curated causal relations that act on it:
- Ub:E2 (complex: E2 conjugating enzyme, Ubiquitin) up-regulates the activity of IRF2BP2 by ubiquitination.
  Evidence (PMID 34199813; Homo sapiens): The ubiquitination process is mediated sequentially by three classes of enzymes consisting of a Ub-activating enzyme E1, a Ub-conjugating enzyme E2, and a Ub ligase E3. Ub is first activated by E1 in an adenosine 5′-triphosphate (ATP)-dependent manner t